H2AC11
Type: protein
Organism: Homo sapiens
Identifier: P0C0S8
Protein name: Histone H2A type 1

Targets:
- H2AC11 up-regulates RNF168 by binding. PMID 19203578
- H2AC11 up-regulates the activity of SGO1 by relocalization; regulator modified by phosphorylation:Thr121; target modified by phosphorylation:Thr346. PMID 24055156